Target: PRR19
Organism: Homo sapiens
Identifier: A6NJB7
Protein name: Proline-rich protein 19

Regulation collected from pathway and interaction resources:
1. GATA2 (Endothelial transcription factor GATA-2) induces transcription of PRR19 [ORegAnno, DoRothEA confidence D; PMID 22951020]

Intercellular roles and location: intracellular